# Articaine (INN)
KEGG drug D07468
Also called: Carticaine

Properties
Formula: C13H20N2O3S
Exact mass: 284.1195
Mol weight: 284.38

Efficacy
Anesthetic (local)

Targets
SCN1A
SCN2A
SCN3A
SCN4A
SCN5A
SCN8A
SCN9A
SCN10A
SCN11A

Pathways of the targets
Dopaminergic synapse (hsa04728)

Interactions
Drug interaction

Class
Neuropsychiatric agent
DG02030  Anesthetics
DG01675  Local anesthetic
DG01673  Amide type local anesthetic

Classification
Anatomical Therapeutic Chemical (ATC) classification > N NERVOUS SYSTEM > N01 ANESTHETICS > N01B ANESTHETICS, LOCAL > N01BB Amides > N01BB08 Articaine
Drug groups > Neuropsychiatric agent > DG02030  Anesthetics > DG01675  Local anesthetic > DG01673  Amide type local anesthetic > DG00805  Articaine
Target-based classification of drugs > Ion channels > Voltage-gated ion channels > Sodium channels > SCN1A
Target-based classification of drugs > Ion channels > Voltage-gated ion channels > Sodium channels > SCN2A
Target-based classification of drugs > Ion channels > Voltage-gated ion channels > Sodium channels > SCN3A
Target-based classification of drugs > Ion channels > Voltage-gated ion channels > Sodium channels > SCN4A
Target-based classification of drugs > Ion channels > Voltage-gated ion channels > Sodium channels > SCN5A
Target-based classification of drugs > Ion channels > Voltage-gated ion channels > Sodium channels > SCN8A
Target-based classification of drugs > Ion channels > Voltage-gated ion channels > Sodium channels > SCN9A
Target-based classification of drugs > Ion channels > Voltage-gated ion channels > Sodium channels > SCN10A
Target-based classification of drugs > Ion channels > Voltage-gated ion channels > Sodium channels > SCN11A

Comment
ATC code: N01BB08
Chemical structure group: DG00805

Cross-references
CAS: 23964-58-1
PubChem: 51091796
LigandBox: D07468
NIKKAJI: J342.299B
